Relations of Homo sapiens SEMA6A in Comparative Toxicogenomics Database, through Pathway Commons
This database curates links between chemicals and genes. Its gene-to-gene pairs are inferred by rule, often only because both genes are linked to the same chemical, so the cited papers may not show a direct effect.

SEMA6A has its expression controlled by NOG [PMID 27188386]; PIK3CA [PMID 20453058].
SEMA6A has its state changed by ABCB1 [PMID 25728017, 28903495]; ALAD [PMID 16341691, 19515364, 20510440, 28903495, 30025905, 30081045]; ALDH2 [PMID 28212632, 28903495]; BACH1 [PMID 28903495, 36096218]; GCLM [PMID 25728017, 28903495]; GSTT1 [PMID 25728017, 28903495]; HECTD4 [PMID 28212632, 28903495]; MT2A [PMID 22005883, 28903495]; MYL2 [PMID 28212632, 28903495]; SLC11A2 [PMID 25483413, 28903495]; SLC4A7 [PMID 17687451, 28903495]; STIM1 [PMID 24953315, 28903495]; TRPC1 [PMID 24953315, 28903495]; VDR [PMID 19515364, 20692022, 23433214, 28903495].
SEMA6A is affected by 17beta-estradiol [PMID 21185374]; 2,2',4,4',5,5'-hexachlorobiphenyl [PMID 23146750]; 2,2',4,4'-Tetrabromodiphenyl ether [PMID 23146750]; 2-methylcholine [PMID 21179406]; 3,3',4,4',5-pentachlorobiphenyl [PMID 23146750]; CGP 52608 [PMID 28238834]; Delta(9)-tetrahydrocannabinol [PMID 29691375]; S-(1,2-dichlorovinyl)-L-cysteine [PMID 35811015]; Silver [PMID 26551752, 28959546]; acrylamide [PMID 32763439]; aflatoxin B1 [PMID 22100608]; all-trans-retinoic acid [PMID 23724009]; aristolochic acid A [PMID 33212167]; arsenite(3-) [PMID 23974009]; atrazine [PMID 22378314]; benzo[a]pyrene [PMID 20106945, 21569818, 27901495]; bis(2-ethylhexyl) phthalate [PMID 31163220]; bisphenol A [PMID 23146750, 31129395, 31601247]; caffeine [PMID 35688186]; cocaine [PMID 18000554]; coumarin [PMID 35688186]; dicrotophos [PMID 28302478]; dorsomorphin [PMID 27188386]; doxorubicin [PMID 29803840]; entinostat [PMID 26272509, 27188386].
SEMA6A is affected by enzacamene [PMID 30597193]; fonofos [PMID 22847954]; fulvestrant [PMID 31601247]; lead(0) [PMID 19921347, 28903495]; lipopolysaccharide [PMID 35811015]; menadione [PMID 20044591]; mercury dibromide [PMID 26272509]; methylmercury chloride [PMID 23179753, 26272509, 27188386, 28001369]; p-chloromercuribenzoic acid [PMID 26272509]; paracetamol [PMID 17562736, 22230336, 25458485, 33387578]; parathion [PMID 22847954]; perfluorooctanoic acid [PMID 23146750]; phenylmercury acetate [PMID 27188386]; silicon dioxide [PMID 34973136]; sodium arsenite [PMID 25879800]; sunitinib [PMID 31533062]; terbufos [PMID 22847954]; thifluzamide [PMID 33512557]; thimerosal [PMID 27188386]; trichostatin A [PMID 24935251]; valproic acid [PMID 17292431, 19101580, 23179753, 25979313]; vorinostat [PMID 27188386].
SEMA6A is in a complex with RORA.